# prephenate hydro-lyase (decarboxylating; phenylpyruvate-forming)
KEGG reaction R01373

[Equation]
Prephenate <=> Phenylpyruvate + H2O + CO2

[Compounds]
- H2O (C00001, H2O)
- CO2 (C00011, CO2)
- Phenylpyruvate (C00166, C9H8O3)
- Prephenate (C00254, C10H10O6)

[Substrate-product pairs]
- Phenylpyruvate / Prephenate (RC00360)

[Pathways]
- Phenylalanine, tyrosine and tryptophan biosynthesis (map00400)
- Metabolic pathways (map01100)
- Biosynthesis of secondary metabolites (map01110)
- Biosynthesis of amino acids (map01230)

[Modules]
- Phenylalanine biosynthesis, chorismate => phenylpyruvate => phenylalanine (M00024)

[Enzymes]
- prephenate dehydratase (EC 4.2.1.51)
- arogenate dehydratase (EC 4.2.1.91)

[Orthologs]
- cyclohexadienyl dehydratase (pheC, K01713)
- prephenate dehydratase (pheA2, K04518): budding yeast PHA2
- arogenate/prephenate dehydratase (ADT, PDT, K05359): Arabidopsis ADT6, ADT1, PD1, ADT2, ADT4, ADT5
- chorismate mutase / prephenate dehydratase (pheA, K14170): E. coli pheA

[Cross-references]
- RHEA: 21651
